EC 2.4.1.65: 3-galactosyl-N-acetylglucosaminide 4-alpha-L-fucosyltransferase (BRENDA) (part 1 of 4)
Reaction: GDP-beta-L-fucose + beta-D-galactosyl-(1->3)-N-acetyl-D-glucosaminyl-R = GDP + beta-D-galactosyl-(1->3)-[alpha-L-fucosyl-(1->4)]-N-acetyl-beta-D-glucosaminyl-R
Class: Transferases > Glycosyltransferases > Hexosyltransferases
Synonyms: (Lea)-dependent alpha-3/4-fucosyltransferase, alpha 1,3-fucosyltransferase VII, alpha 1,3/4 fucosyltransferase, alpha(1,3) fucosyltransferase, alpha(1,3/1,4) fucosyltransferase III, alpha(1,3/4) fucosyltransferase, alpha(1,3/4)-FUT, alpha-(1,3/1,4)-fucosyltransferase, alpha-(1,3/1,4)-FucT, alpha-(1-3/4)-fucosyltransferase, alpha-(1->4)-L-fucosyltransferase, alpha-1,3 fucosyltransferase, alpha-1,3-fucosyltransferase, alpha-1,3/4-fucosyltransferase, alpha-1,3fucosyltransferase, alpha-1,4 fucosyltransferase, alpha-3-FUT, alpha-3/4 fucosyltransferase, alpha-3/4 fucosyltransferase III, alpha-3/4-FUT, alpha-4-fucosyltransferase, alpha-4-L-fucosyltransferase, alpha1,3 fucosyltransferase, alpha1,3 fucosyltransferase VII, alpha1,3-fucosyltransferase, alpha1,3-fucosyltransferase IX, alpha1,3-fucosyltransferase VI, alpha1,3/1,4FucT III, alpha1,3/4-fucosyltransferase, alpha1,3/4-fucosyltransferase VI, alpha1,3/4-fucosyltransferases-V and -VI, alpha1,3/4-FUT, alpha1,3FucT IV, alpha1,3FucT IX, alpha1,3FucT V, alpha1,3FucT VI, alpha1,3FucT VII, alpha3/4 fucosyltransferase 3, alpha3/4 fucosyltransferases, alpha3/4FucT, alpha4-fucosyltransferase, alpha4-FucT, alphaFucT, beta-acetylglucosaminylsaccharide fucosyltransferase, blood group Lewis alpha-4-fucosyltransferase, blood-group substance Lea-dependent fucosyltransferase, FT-IV, FT-VII, FT3, FT6, FT7, Fuc-T, Fuc-TIII, fucosyltransferase, fucosyltransferase 3, fucosyltransferase 5, fucosyltransferase 6, fucosyltransferase 7, fucosyltransferase IV, fucosyltransferase V, fucosyltransferase VI, fucosyltransferase VII, fucosyltransferase, guanosine diphosphofucose-beta-acetylglucosaminylsaccharide 4-alpha-L-, fucosyltransferase, guanosine diphosphofucose-glycoprotein 4-alpha-, FucT, FucT III, FucT IV, FucT IX, FucT V, FucT VI, FucT VII, FucT-II, FucT-III, FucT-V, FucT-VI, FucT-VII, FucTIII, FUT III, FUT10, FUT11, FUT3, FUT4, FUT5, FUT6, FUT7, Fut9, GDP-Fuc: beta-D-Galp-(1-3/4)-beta-D-GlcpNAc-(1-4'/3')-alpha-fucosyltransferase, guanosine diphosphofucose-glycoprotein 4-alpha-L-fucosyltransferase, Lewis alpha-3-fucosyltransferase, Lewis alpha-3/4-fucosyltransferase, Lewis alpha1-3/4 fucosyltransferase, Lewis blood group alpha1-3/4 fucosyltransferase, Lewis(Le) blood group gene-dependent alpha-3/4-L-fucosyltransferase, SFT3, sFUT5, sperm fucosyltransferase-5, UA948FucT
KEGG pathways: Glycosphingolipid biosynthesis - lacto and neolacto series
MetaCyc pathways: ABH and Lewis epitopes biosynthesis from type 1 precursor disaccharide; biosynthesis of Lewis epitopes (H. pylori); complex N-linked glycan biosynthesis (plants)

Karaivanova, V.; Mookerjea, S.; Hunt, D.; Nagpurkar, A. Characterization and purification of fucosyltransferases from the cytosol of rat colon (1996), Int. J. Biochem. Cell Biol., 28, 165-174.
Organisms: Rattus norvegicus
Substrates and products: GDP-L-fucose + alpha-(2,3)-sialylated Galbeta(1,3)GlcNAc -> GDP + ?
Source tissue: colon
Subunits: x * 68780, SDS-PAGE
Molecular weight: 68780 Da (x * 68780, SDS-PAGE)

Wong, C.H.; Dumas, D.P.; Ichikawa, Y.; Koseki, K.; Danishefsky, S.J.; Weston, B.W.; Lowe, J.B. Specificity, inhibition, and synthetic utility of a recombinant human alpha-1,3-fucosyltransferase (1992), J. Am. Chem. Soc., 114, 7321-7322.
Organisms: Homo sapiens
Substrates and products: GDP-beta-L-fucose + NeuAcalpha(2,6)Galbeta(1,4)GlcNAc -> ?; GDP-L-fucose + 2'-fucosyllactose -> GDP + ?; GDP-L-fucose + Fucalpha(1,2)Galbeta(1,3)GlcNAcbeta(1,3)Galbeta(1,4)Glc -> GDP + Fucalpha(1,2)Galbeta(1,3)(Fucalpha(1,4))GlcNAcbeta(1,3)Galbeta(1,4)Glc; GDP-L-fucose + Galbeta(1,3)GlcNAc -> GDP + Galbeta(1,3)(Fucalpha(1,4))GlcNAc (130% of the activity with Galbeta(1,4)GlcNAc); GDP-L-fucose + Galbeta(1,4)-(5-thioGlc) -> GDP + ? (51% of the activity with Galbeta(1,4)GlcNAc); GDP-L-fucose + Galbeta(1,4)Glc -> GDP + Galbeta(1,4)(Fucalpha(1,3))Glc; GDP-L-fucose + Galbeta(1,4)GlcNAcbeta(1,2)Man -> GDP + Galbeta(1,4)(Fucalpha(1,3))GlcNAcbeta(1,2)Man; GDP-L-fucose + Galbeta(1,4)GlcNAcbetaOallyl -> GDP + Galbeta(1,4)(Fucalpha(1,3))GlcNAcbetaOallyl (64% of the activity with Galbeta(1,4)GlcNAc); GDP-L-fucose + Galbeta(1,4)Glucal -> GDP + Galbeta(1,4)(Fucalpha(1,3))Glucal (10% of the activity with Galbeta(1,4)GlcNAc); GDP-L-fucose + NeuAc(2,3)Galbeta(1,4)Glucal -> GDP + NeuAc(2,3)Galbeta(1,4)(Fucalpha(1,3))Glucal (330% of the activity with Galbeta(1,4)GlcNAc); GDP-L-fucose + NeuAc(2,6)Galbeta(1,4)GlcNAc -> GDP + NeuAc(2,6)Galbeta(1,4)(Fucalpha(1,3))GlcNAc (13% of the activity with Galbeta(1,4)GlcNAc); GDP-L-fucose + NeuAcalpha(2,3)Galbeta(1,4)GlcNAc -> GDP + NeuAcalpha(2,3)Galbeta(1,4)(Fucalpha(1,3))GlcNAc (620% of the activity with Galbeta(1,4)GlcNAc); GDP-L-fucose + NeuAcalpha(2,3)Galbeta(1,4)GlcNAcbetaOallyl -> GDP + NeuAcalpha(2,3)Galbeta(1,4)(Fucalpha(1,3))GlcNAcbetaOallyl (380% of the activity with Galbeta(1,4)GlcNAc)
Inhibitors (-): 2'-fucosyllactose; Galbeta(1,3)GalNAc; Galbeta(1,4)(3-deoxy)GlcNAcbetaOallyl (IC50: 710 mM); Galbeta(1,4)deoxynojirimycin (IC50: 8 mM); GDP (0.05 mM); GDP-Man (IC50: 2 mM)
IC50: 2 mM for GDP-Man (IC50: 2 mM); 8 mM for Galbeta(1,4)deoxynojirimycin (IC50: 8 mM); 710 mM for Galbeta(1,4)(3-deoxy)GlcNAcbetaOallyl (IC50: 710 mM)
KM: 0.012 mM for Galbeta(1,4)(5-thioGlc); 0.016 mM for Galbeta(1,4)GlcNAcbetaOallyl; 0.034 mM for Galbeta(1,4)Glucal; 0.035 mM for Galbeta(1,4)GlcNAc; 0.064 mM for NeuAcalpha(2,3)Galbeta(1,4)Glucal; 0.07 mM for NeuAcalpha(2,6)Galbeta(1,4)GlcNAc; 0.1 mM for NeuAcalpha(2,3)Galbeta(1,4)GlcNAc; 0.28 mM for NeuAcalpha(2,3)Galbeta(1,4)GlcNAc; 0.4 mM for Galbeta(1,4)GlcNAcbeta(1,2)Man; 0.5 mM for Galbeta(1,4)Glc; 0.6 mM for Galbeta(1,3)GlcNAc; 0.8 mM for Fucalpha(1,2)Galbeta(1,3)GlcNAcbeta(1,3)Galbeta(1,4)Glc
Source tissue: milk

Prieels, J.P.; Monnom, D.; Dolmans, M.; Beyer, T.A.; Hill, R.L. Co-purification of the Lewis blood group N-acetylglucosaminide alpha 1-4 fucosyltransferase and an N-acetylglucosaminide alpha 1-3 fucosyltransferase from human milk (1981), J. Biol. Chem., 256, 10456-10463.
Organisms: Homo sapiens
Substrates and products: GDP-L-fucose + 2'-fucosyllactose -> GDP + ? (11% of the activity with Fucalpha(1,2)Galbeta(1,3)GlcNAcbeta(1,3)Galbeta(1,4)Glc); GDP-L-fucose + Fucalpha(1,2)Galbeta(1,3)GlcNAcbeta(1,3)Galbeta(1,4)Glc -> GDP + Fucalpha(1,2)Galbeta(1,3)(Fucalpha(1,4))GlcNAcbeta(1,3)Galbeta(1,4)Glc (i.e. lacto-N-fucopentaose I); GDP-L-fucose + Galbeta(1,3)GlcNAc -> GDP + Galbeta(1,3)(Fucalpha(1,4))GlcNAc (29% of the activity with Fucalpha(1,2)Galbeta(1,3)GlcNAcbeta(1,3)Galbeta(1,4)Glc); GDP-L-fucose + Galbeta(1,3)GlcNAcbeta(1,3)Galbeta(1,4)Glc -> GDP + Galbeta(1,3)(Fucalpha(1,4))GlcNAcbeta(1,3)Galbeta(1,4)Glc (20% of the activity with Fucalpha(1,2)Galbeta(1,3)GlcNAcbeta(1,3)Galbeta(1,4)Glc); GDP-L-fucose + Galbeta(1,4)Glc -> GDP + Galbeta(1,4)(Fucalpha(1,3))Glc (i.e. lactose, 2% of the activity with Fucalpha(1,2)Galbeta(1,3)GlcNAcbeta(1,3)Galbeta(1,4)Glc); GDP-L-fucose + Galbeta(1,4)GlcNAc -> GDP + Galbeta(1,4)(Fucalpha(1,3))GlcNAc (43% of the activity with Fucalpha(1,2)Galbeta(1,3)GlcNAcbeta(1,3)Galbeta(1,4)Glc); GDP-L-fucose + Galbeta(1,4)GlcNAcbeta(1,2)Man -> GDP + Galbeta(1,4)(Fucalpha(1,3))GlcNAcbeta(1,2)Man (28% of the activity with Fucalpha(1,2)Galbeta(1,3)GlcNAcbeta(1,3)Galbeta(1,4)Glc); GDP-L-fucose + Galbeta(1,4)GlcNAcbeta(1,3)Galbeta(1,4)Glc -> GDP + Galbeta(1,4)(Fucalpha(1,3))GlcNAcbeta(1,3)Galbeta(1,4)Glc (33% of the activity with Fucalpha(1,2)Galbeta(1,3)GlcNAcbeta(1,3)Galbeta(1,4)Glc); GDP-L-fucose + Galbeta(1,6)Galbeta(1,4)Glc -> GDP + ?
Metals and ions: Ba2+ (stimulates); Ca2+ (stimulates); Cd2+ (stimulates); Co2+ (stimulates); Mg2+ (stimulates, 20 mM required for maximal activation); Mn2+ (stimulates, activation is maximal at 5 mM); Ni2+ (stimulates); Zn2+ (stimulates)
Inhibitors (-): 2'-fucosyllactose; 4-O-beta-D-galactopyranosyl-D-glucitol (competitive with respect to lactose); GDP (competitive with respect to GDP-fucose); GMP (competitive with respect to GDP-fucose); lacto-N-fucopentaitol I; NEM (3 mM, 59°C)
Ki: 0.6 mM for lacto-N-fucopentaitol I; 7 mM for 2'-fucosyllactose; 17 mM for 4-O-beta-D-galactopyranosyl-D-glucitol
KM: 0.005 mM for GDP-L-fucose (reaction with Galbeta(1,4)GlcNAc); 0.0105 mM for GDP-L-fucose (reaction with Galbeta(1,3)GlcNAc); 0.0131 mM for GDP-L-fucose (reaction with lactose); 0.016 mM for GDP; 0.06 mM for GMP; 1.6 mM for Galbeta(1,4)GlcNAc; 1.9 mM for Galbeta(1,3)GlcNAc; 2.4 mM for Galbeta(1,3)GlcNAcbeta(1,3)Galbeta(1,4)Glc; 3.8 mM for Galbeta(1,4)GlcNAcbeta(1,3)Galbeta(1,4)Glc; 11 mM for 2'-fucosyllactose; 12 mM for Galbeta(1,6)Galbeta(1,4)Glc
Specific activity: 1.13 µmol/min/mg (reaction with lacto-N-fucopentaose I); 2.05 µmol/min/mg (reaction with 2'-fucosyllactose)
Subunits: x * 51000 + x * 53000, SDS-PAGE
Molecular weight: 51000 Da (x * 51000 + x * 53000, SDS-PAGE); 53000 Da (x * 51000 + x * 53000, SDS-PAGE)
pH optimum: 7-7.8
pH range: 6.2-8.5 (pH 6.2: about 70% of maximal activity, pH 8.5: about 90% of maximal activity)
Storage: -20°C, 50% glycerol, protein concentration 0.03 mg/ml

Palma, A.S.; Vila-Verde, C.; Pires, A.S.; Fevereiro, P.S.; Costa, J. A novel plant alpha4-fucosyltransferase (Vaccinium myrtillus L.) synthesises the Lewisa adhesion determinant (2001), FEBS Lett., 499, 235-238.
Organisms: Homo sapiens, Vaccinium myrtillus
Substrates and products: GDP-L-fucose + 1,3-beta-D-galactosyl-N-acetyl-D-glucosaminyl-R -> GDP + 1,3-beta-D-galactosyl-(alpha-1,4-L-fucosyl)-N-acetyl-D-glucosaminyl-R [Homo sapiens]; GDP-L-fucose + 1,3-beta-D-galactosyl-N-acetyl-D-glucosaminyl-R -> GDP + 1,3-beta-D-galactosyl-(alpha-1,4-L-fucosyl)-N-acetyl-D-glucosaminyl-R (transfer of fucose to N-acetylglucosamine in the type I Galbeta3GlcNAc motif from oligosaccharides linked to a hydrophobic tail and glycoproteins containing the type I motif. Sialylated oligosaccharides containing the type II Galbeta4GlcNAc motif are not acceptors) [Vaccinium myrtillus]; GDP-L-fucose + asialofetuin -> GDP + ? [Homo sapiens]; GDP-L-fucose + asialofetuin -> GDP + ? (7.3% of the activity with Galbeta3GlcNAc-O-sp-biotin) [Vaccinium myrtillus]; GDP-L-fucose + Fucalpha(1,2)Galbeta(1,3)GlcNAc-O-sp-biotin -> GDP + Fucalpha(1,2)Galbeta(1,3)(Fucalpha(1,4))GlcNAc-O-sp-biotin (118% of the activity with Galbeta3GlcNAc-O-sp-biotin) [Vaccinium myrtillus]; GDP-L-fucose + Fucalpha(1,2)Galbeta(1,4)GlcNAc-O-sp-biotin -> GDP + Fucalpha(1,2)Galbeta(1,4)(Fucalpha(1,3))GlcNAc-O-sp-biotin (10.5% of the activity with Galbeta3GlcNAc-O-sp-biotin) [Vaccinium myrtillus]; GDP-L-fucose + Galbeta(1,3)GlcNAc-O-sp-biotin -> GDP + Galbeta(1,3)(Fucalpha(1,4))GlcNAc-O-sp-biotin [Vaccinium myrtillus]
Metals and ions: Mn2+ [Homo sapiens]; Mn2+ (activation above pH 8.0) [Vaccinium myrtillus]
Inhibitors (-): Co2+ (20 mM, 98% inhibition) [Vaccinium myrtillus]; Cu2+ (20 mM, complete inhibition) [Vaccinium myrtillus]; Mn2+ (20 mM, 40% inhibition below pH 8.0) [Vaccinium myrtillus]; Zn2+ (20 mM, complete inhibition) [Vaccinium myrtillus]
Localisation: microsome [Vaccinium myrtillus]
Source tissue: cell suspension culture [Vaccinium myrtillus]
pH optimum: 7 (both in the presence and in absence of Mn2+) [Vaccinium myrtillus]
Temperature optimum: 40 °C [Vaccinium myrtillus]
Temperature range: 25-50 °C (25°C: about 50% of maximal activity, 50°C: about 40% of maximal activity) [Vaccinium myrtillus]
Thermal stability: 50 °C (stable up to) [Vaccinium myrtillus]

Sousa, V.L.; Costa, M.T.; Palma, A.S.; Enguita, F.; Costa, J. Localization, purification and specificity of the full-length membrane-bound form of human recombinant alpha 1,3/4-fucosyltransferase from BHK-21B cells (2001), Biochem. J., 357, 803-810.
Organisms: Homo sapiens
Natural substrates and products: GDP-L-fucose + 1,3-beta-D-galactosyl-N-acetyl-D-glucosaminyl-R -> GDP + 1,3-beta-D-galactosyl-(alpha-(1,4)-L-fucosyl)-N-acetyl-D-glucosaminyl-R (the enzyme catalyzes the synthesis of fucosylated Lewis motifs that are associated with cell-adhesion events and are differentially expressed during cell differentiation)
Substrates and products: GDP-L-fucose + 1,3-beta-D-galactosyl-N-acetyl-D-glucosaminyl-R -> GDP + 1,3-beta-D-galactosyl-(alpha-1,4-L-fucosyl)-N-acetyl-D-glucosaminyl-R (the enzyme has a clear preference for the Galbeta3GlcNAc motif in oligosaccharides conjugated with the hydrophobic tail (CH2)3-NHCO-(CH2)5-NH-biotin); GDP-L-fucose + asialofetuin -> GDP + ? (no activity); GDP-L-fucose + Fucalpha(1,2)Galbeta(1,3)GlcNAc-(CH2)5-NH-biotin -> GDP + Fucalpha(1,2)Galbeta(1,3)(Fucalpha(1,4))GlcNAc-(CH2)5-NH-biotin (193% of the activity with Galbeta(1,3)GlcNAc-(CH2)3-NHCO-(CH2)5-NH-biotin); GDP-L-fucose + Fucalpha(1,2)Galbeta(1,4)GlcNAc-(CH2)5-NH-biotin -> GDP + Fucalpha(1,2)Galbeta(1,4)(Fucalpha(1,3))GlcNAc-(CH2)5-NH-biotin (9.3% of the activity with Galbeta(1,3)GlcNAc-(CH2)3-NHCO-(CH2)5-NH-biotin); GDP-L-fucose + Galbeta(1,3)GlcNAc-(CH2)3-NHCO-(CH2)5-NH-biotin -> GDP + Galbeta(1,3)(Fucalpha(1,4))GlcNAc-(CH2)3-NHCO-(CH2)5-NH-biotin; GDP-L-fucose + NeuAcalpha(2,3)Galbeta(1,3)GlcNAc-(CH2)5-NH-biotin -> GDP + NeuAcalpha(2,3)Galbeta(1,3)(Fucalpha(1,4))GlcNAc-(CH2)5-NH-biotin (57% of the activity with Galbeta(1,3)GlcNAc-(CH2)3-NHCO-(CH2)5-NH-biotin)
Localisation: Golgi apparatus; Golgi trans-face (Golgi type II membrane protein); membrane; soluble
Subunits: the enzyme is present in an equilibrium of monomer/dimer in the trans-Golgi/trans-Golgi-network of transfected BHK cells
Cloning: expression in BHK-21B cells

Rasko, D.A.; Wang, G.; Palcic, M.M.; Taylor, D.E. Cloning and characterization of the alpha(1,3/4) fucosyltransferase of Helicobacter pylori (2000), J. Biol. Chem., 275, 4988-4994.
Organisms: Helicobacter pylori, Helicobacter pylori UA948
Protein: fucT (O32631) [Helicobacter pylori, Helicobacter pylori UA948]
Natural substrates and products: GDP-L-fucose + 1,3-beta-D-galactosyl-N-acetyl-D-glucosaminyl-R -> GDP + 1,3-beta-D-galactosyl-(alpha-(1,4)-L-fucosyl)-N-acetyl-D-glucosaminyl-R (inactivation of the enzyme eliminates expression of all Lewis antigens) [Helicobacter pylori, Helicobacter pylori UA948]
Substrates and products: GDP-L-fucose + 1,3-beta-D-galactosyl-N-acetyl-D-glucosaminyl-R -> GDP + 1,3-beta-D-galactosyl-(alpha-1,4-L-fucosyl)-N-acetyl-D-glucosaminyl-R (the enzyme appears to add fucose with a greater than 5fold preference for type II chains but still retains significant activity using type I acceptors. The addition of fucose to type II acceptors does not appear to be affected by fucosylation at other sites on the carbohydrate acceptor) [Helicobacter pylori, Helicobacter pylori UA948]

Legault, D.J.; Kelly, R.J.; Natsuka, Y.; Lowe, J.B. Human alpha(1,3/1,4)-fucosyltransferases discriminate between different oligosaccharide acceptor substrates through a discrete peptide fragment (1995), J. Biol. Chem., 270, 20987-20996.
Organisms: Homo sapiens
Substrates and products: GDP-L-fucose + Galbeta(1,3)GlcNAc -> GDP + Galbeta(1,3)(Fucalpha(1,4))GlcNAc; GDP-L-fucose + Galbeta(1,4)GlcNAc -> GDP + Galbeta(1,4)(Fucalpha(1,3))GlcNAc (i.e. N-acetyllactosamine); 11 nonidentical amino acids, found within a hypervariable peptide segment positioned at the NH2 terminus determins whether or not a alpha(1,3)-fucosyltransferase can utilize type I acceptor substrates to form Lewis a and sialyl Lewis a moieties
KM: 8.1 mM for Galbeta(1,4)GlcNAc; 12.7 mM for Galbeta(1,3)GlcNAc

Holmes, E.H.; Yen, T.Y.; Thomas, S.; Joshi, R.; Nguyen, A.; Long, T.; Gallet, F.; Maftah, A.; Julien, R.; Macher, B.A. Human alpha1,3/4 fucosyltransferases. Characterization of highly conserved cysteine residues and N-linked glycosylation sites (2000), J. Biol. Chem., 275, 24237-24245.
Organisms: Homo sapiens
Molecular weight: disulfide bonds in FucT III occur between Cys residues Cys81 and Cys338 and between Cys91 and Cys341 at the N and C termini of the catalytic domain, bringing theses ends close together in space

Dupuy, F.; Germot, A.; Marenda, M.; Oriol, R.; Blancher, A.; Julien, R.; Maftah, A. alpha1,4-Fucosyltransferase activity: a significant function in the primate lineage has appeared twice independently (2002), Mol. Biol. Evol., 19, 815-824.
Organisms: Homo sapiens, Macaca mulatta
Substrates and products: GDP-L-fucose + Fucalpha(1,2)Galbeta(1,3)GlcNAc-R -> GDP + Fucalpha(1,2)Galbeta(1,3)(Fucalpha(1,4))GlcNAc-R [Homo sapiens, Macaca mulatta]; GDP-L-fucose + Galalpha(1,3)Galbeta(1,3)GlcNAc-R -> GDP + Galalpha(1,3)Galbeta(1,3)(Fucalpha(1,4))GlcNAc-R [Homo sapiens, Macaca mulatta]; GDP-L-fucose + Galbeta(1,3)GlcNAc-R -> GDP + Galbeta(1,3)(Fucalpha(1,4))GlcNAc-R [Homo sapiens, Macaca mulatta]; activity with type 2 substrates is 1% or less than the activity with type 1 substrates [Homo sapiens, Macaca mulatta]

Morais, V.A.; Serpa, J.; Palma, A.S.; Costa, T.; Maranga, L.; Costa, J. Expression and characterization of recombinant human alpha-3/4-fucosyltransferase III from Spodoptera frugiperda (Sf9) and Trichoplusia ni (Tn) cells using the baculovirus expression system (2001), Biochem. J., 353, 719-725.
Organisms: Homo sapiens
Substrates and products: GDP-L-fucose + Fucalpha(1,2)Galbeta(1,3)GlcNAc-(CH2)3-NHCO-(CH2)5-NH-biotin -> GDP + ?; GDP-L-fucose + Fucalpha(1,2)Galbeta(1,4)GlcNAc-(CH2)3-NHCO-(CH2)5-NH-biotin -> GDP + Fucalpha(1,2)Galbeta(1,4)(Fucalpha(1,3))GlcNAc-(CH2)3-NHCO-(CH2)5-NH-biotin (3% of the activity with with Galbeta(1,3)GlcNAc-(CH2)3-NHCO-(CH2)5-NH-biotin, enzyme expressed in Sf9 cells); GDP-L-fucose + Galbeta(1,3)GlcNAc-(CH2)3-NHCO-(CH2)5-NH-biotin -> GDP + Galbeta(1,3)(Fucalpha(1,4))GlcNAc-(CH2)3-NHCO-(CH2)5-NH-biotin; GDP-L-fucose + Galbeta(1,4)GlcNAc-(CH2)3-NHCO-(CH2)5-NH-biotin -> GDP + Galbeta(1,4)(Fucalpha(1,3))GlcNAc-(CH2)3-NHCO-(CH2)5-NH-biotin (2% of the activity with Galbeta(1,3)GlcNAc-(CH2)3-NHCO-(CH2)5-NH-biotin, enzyme expressed in Sf9 cells); GDP-L-fucose + NeuAcalpha(2,3)Galbeta(1,3)GlcNAc-(CH2)3-NHCO-(CH2)5-NH-biotin -> GDP + NeuAcalpha(2,3)Galbeta(1,3)(Fucalpha(1,4))GlcNAc-(CH2)3-NHCO-(CH2)5-NH-biotin; GDP-L-fucose + NeuAcalpha(2,3)Galbeta(1,4)GlcNAc-(CH2)3-NHCO-(CH2)5-NH-biotin -> GDP + NeuAcalpha(2,3)Galbeta(1,4)(Fucalpha(1,3))GlcNAc-(CH2)3-NHCO-(CH2)5-NH-biotin
KM: 0.76 mM for Galbeta(1,3)GlcNAc-(CH2)3-NHCO-(CH2)5-NH-biotin (enzyme expressed n Sf9 cells); 0.87 mM for Galbeta(1,3)GlcNAc-(CH2)3-NHCO-(CH2)5-NH-biotin (enzyme expressed in Trichoplusia ni)
kcat: 0.009 s-1 for Galbeta(1,3)GlcNAc-(CH2)3-NHCO-(CH2)5-NH-biotin (enzyme expressed in Sf9 cells); 0.4 s-1 for Galbeta(1,3)GlcNAc-(CH2)3-NHCO-(CH2)5-NH-biotin (enzyme expressed in Trichoplusia ni)
Specific activity: 72 µmol/min/mg (enzyme expressed in Trichoplusia ni); 567 µmol/min/mg (enzyme expressed in Sf9 cells)
Post-translational modification: glycoprotein (the two glycosylation sites from SFT3 are occupied by peptide-N-glycanase F, whereas 50% of SFT3 secreted by Tn cells is resistant to deglycosylation by this enzyme); the enzyme expressed in Tn cell line has a lower global charge, possibly due to post-translational modifications, such as phosphorylatopm or sulfation
Cloning: expression of a secreted form of Fuc-TIII, SFT3, in two insect cell lines, Spodoptera frugiperda and Trichoplusia ni using the baculovirus expression system. The enzyme from the Tn cell line has a lower global charge, possibly due to post-translational modifications, such as phosphorylation or sulfation

Weston, B.W.; Nair, R.P.; Larsen, R.D.; Lowe, J.B. Isolation of a novel human alpha (1,3)fucosyltransferase gene and molecular comparison to the human Lewis blood group alpha (1,3/1,4)fucosyltransferase gene. Syntenic, homologous, nonallelic genes encoding enzymes with distinct acceptor substrate specificities (1992), J. Biol. Chem., 267, 4152-4160.
Organisms: Homo sapiens
Substrates and products: GDP-L-fucose + 2'-fucosyllactose -> GDP + ? (254% of the activity with Galbeta(1,4)GlcNAc); GDP-L-fucose + alpha(2,3)-sialyllactosamine -> GDP + ? (56% of the activity with Galbeta(1,4)GlcNAc); GDP-L-fucose + Galbeta(1,3)GlcNAc -> GDP + Galbeta(1,3)(Fucalpha(1,4))GlcNAc (420% of the activity with Galbeta(1,4)GlcNAc); GDP-L-fucose + Galbeta(1,4)Glc -> GDP + Galbeta(1,4)(Fucalpha(1,3))Glc (145% of the activity with Galbeta(1,4)GlcNAc)
Cloning: expression in COS cells

Vo, L.; Lee, S.; Marcinko, M.C.; Holmes, E.H.; Macher, B.A. Human alpha1,3/4-fucosyltransferases II. A single amino acid at the COOH terminus of FucT III and V alters their kinetic properties (1998), J. Biol. Chem., 273, 25250-25255.
Organisms: Homo sapiens
Protein: fucosyltransferase III
Substrates and products: GDP-D-fucose + Fucalpha(1,2)Galbeta(1,3)GlcNAc -> ?; GDP-L-fucose + Fucalpha(1,2)Galbeta(1,3)GlcNAc -> GDP + Fucalpha(1,2)Galbeta(1,3)(Fucalpha(1,4))GlcNAc; GDP-L-fucose + Fucalpha(1,2)Galbeta(1,4)GlcNAc -> GDP + Fucalpha(1,2)Galbeta(1,4)(Fucalpha(1,3))GlcNAc (mutant enzyme D336A shows 40fold reduction in activity for Fucalpha(1,2)Galbeta(1,3)GlcNAc); GDP-L-fucose + Galbeta(1,3)GlcNAc -> GDP + Galbeta(1,3)(Fucalpha(1,4))GlcNAc
KM: 0.0336 mM for GDP-L-fucose (fucosyltransferase III); 0.1 mM for Fucalpha(1,2)Galbeta(1,3)GlcNAc; 0.1145 mM for GDP-D-fucose (mutant enzyme D336A); 3.8 mM for Fucalpha(1,2)Galbeta(1,3)GlcNAc (fucosyltransferase III mutant enzyme D336A)
kcat: 3.02 s-1 for Fucalpha(1,2)Galbeta(1,3)GlcNAc (fucosyltransferase III mutant enzyme D336A); 8.02 s-1 for Fucalpha(1,2)Galbeta(1,3)GlcNAc (fucosyltransferase III)
Variants: D336A (fucosyltransferase III mutant enzyme shows reduced activity with a variety of acceptors, 40fold reduction in activity for Fucalpha(1,2)Galbeta(1,3)GlcNAc. 4fold reduction affinity for GDP-fucose. The single amino acid site Asp336 of FucT III and Ala349 of FucT V constitutes the only difference in the sequence of FucT III and V over the final 210 COOH-terminal amino acid residues, impacts the acceptor substrate profiles of FucT III and FuvT V)

Dupuy, F.; Petit, J.M.; Mollicone, R.; Oriol, R.; Julien, R.; Maftah, A. A single amino acid in the hypervariable stem domain of vertebrate alpha1,3/1,4-fucosyltransferases determines the type 1/type 2 transfer. Characterization of acceptor substrate specificity of the Lewis enzyme by site-directed mutagenesis (1999), J. Biol. Chem., 274, 12257-12262.
Organisms: Homo sapiens
Protein: fucosyltransferase III
Substrates and products: GDP-L-fucose + Fucalpha(1,2)Galbeta(1,3)GlcNAc -> GDP + Fucalpha(1,2)Galbeta(1,3)(Fucalpha(1,4))GlcNAc (activity of the wild-type enzyme is about 3% of the activity with Fucalpha(1,2)Galbeta(1,4)GlcNAc. The mutation W111R shows higher activity for Fucalpha(1,2)Galbeta(1,3)GlcNAc than for Fucalpha(1,2)Galbeta(1,4)GlcNAc. The addition mutation in W11R/D112E increases activity for Fucalpha(1,2)Galbeta(1,3)GlcNAc compared to mutant W111R); GDP-L-fucose + Fucalpha(1,2)Galbeta(1,4)GlcNAc -> GDP + Fucalpha(1,2)Galbeta(1,4)(Fucalpha(1,3))GlcNAc
KM: 0.03 mM for GDP-L-fucose (mutant enzyme W111R); 0.032 mM for GDP-L-fucose (mutant enzyme W111R/D112E); 0.033 mM for GDP-L-fucose (mutant enzyme D112E); 0.035 mM for GDP-L-fucose (wild-type enzyme); 0.2 mM for Fucalpha(1,2)Galbeta(1,3)GlcNAc (wild-type enzyme); 0.4 mM for Fucalpha(1,2)Galbeta(1,3)GlcNAc (mutant enzyme D112E); 0.5 mM for Fucalpha(1,2)Galbeta(1,4)GlcNAc (mutant enzyme W111R/D112E); 0.7 mM for Fucalpha(1,2)Galbeta(1,4)GlcNAc (mutant enzyme W111R); 2 mM for Fucalpha(1,2)Galbeta(1,3)GlcNAc (mutant enzyme W111R/D112E)
Variants: D112E (muation decreases activity of the enzyme and does not interfere with H-type 1/H-type 2 acceptors); W111R (the mutation changes the specificity for fucose transfer from H-type 1 to H-type 2 acceptors); W11R/D112E (the mutation changes the specificity for fucose transfer from H-type 1 to H-type 2 acceptors. Increased type 2 activity compared to mutant W111R)

Chandrasekaran, E.V.; Chawda, R.; Rhodes, J.M.; Xia, J.; Piskorz, C.; Matta, K.L. Human lung adenocarcinoma alpha1,3/4-L-fucosyltransferase displays two molecular forms, high substrate affinity for clustered sialyl LacNAc type 1 units as well as mucin core 2 sialyl LacNAc type 2 unit and novel alpha1,2-L-fucosylating activity (2001), Glycobiology, 11, 353-363.
Organisms: Homo sapiens
Substrates and products: GDP-beta-L-fucose + fetuin triantennary asialoglycopeptide -> ?; GDP-L-fucose + 2-O-MeGalbeta(1,3)GlcNAcbeta-O-Bn -> GDP + 2-O-MeGalbeta(1,3)(Fucalpha(1,4))GlcNAcbeta-O-Bn; GDP-L-fucose + 3-O-MeGalbeta(1,4)GlcNAcbeta(1,6)(Galbeta(1,3))GalNAcalpha-O-Bn -> GDP + 3-O-MeGalbeta(1,4)(Fucalpha(1,3))GlcNAcbeta(1,6)(Galbeta(1,3))GalNAcalpha-O-Bn (16.3% of the activity with 2-O-MeGalbeta(1,3)GlcNAcbeta-O-Bn, enzyme form FTA. 17.8% of the activity with 2-O-MeGalbeta(1,3)GlcNAcbeta-O-Bn, enzyme form FTB); GDP-L-fucose + 3-O-sulfoGalbeta(1,3)GlcNAcbeta(1,3)Galbeta-O-Al -> GDP + 3-O-sulfoGalbeta(1,3)(Fucalpha(1,4))GlcNAcbeta(1,3)Galbeta-O-Al (64.3% of the activity with 2-O-MeGalbeta(1,3)GlcNAcbeta-O-Bn, enzyme form FTA. 82.2% of the activity with 2-O-MeGalbeta(1,3)GlcNAcbeta-O-Bn, enzyme form FTB); GDP-L-fucose + 3-O-sulfoGalbeta(1,3)GlcNAcbeta-O-Al -> GDP + 3-O-sulfoGalbeta(1,3)(Fucalpha(1,4))GlcNAcbeta-O-Al (64.3% of the activity with 2-O-MeGalbeta(1,3)GlcNAcbeta-O-Bn, enzyme form FTA. 62.9% of the activity with 2-O-MeGalbeta(1,3)GlcNAcbeta-O-Bn, enzyme form FTB); GDP-L-fucose + 3-O-sulfoGalbeta(1,4)GlcNAcbeta(1,6)(Galbeta(1,3))GalNAcalpha-O-Bn -> GDP + 3-O-sulfoGalbeta(1,4)(Fucalpha(1,3))GlcNAcbeta(1,6)(Galbeta(1,3))GalNAcalpha-O-Bn (10.9% of the activity with 2-O-MeGalbeta(1,3)GlcNAcbeta-O-Bn, enzyme form FTA. 14.0% of the activity with 2-O-MeGalbeta(1,3)GlcNAcbeta-O-Bn, enzyme form FTB); GDP-L-fucose + 6-O-sulfoGalbeta(1,3)GlcNAcbeta-O-Al -> GDP + 6-O-sulfoGalbeta(1,3)(Fucalpha(1,4))GlcNAcbeta-O-Al (3.1% of the activity with 2-O-MeGalbeta(1,3)GlcNAcbeta-O-Bn, enzyme form FTA. 3.5% of the activity with 2-O-MeGalbeta(1,3)GlcNAcbeta-O-Bn, enzyme form FTB); GDP-L-fucose + ancrod -> GDP + ?; GDP-L-fucose + asialo ancrod -> GDP + ?; GDP-L-fucose + fetuin triantennary glycopeptide -> GDP + ?; GDP-L-fucose + Fucalpha(1,2)Galbeta(1,4)Glc -> GDP + Fucalpha(1,2)Galbeta(1,4)(Fucalpha(1,3))Glc (34.9% of the activity with 2-O-MeGalbeta(1,3)GlcNAcbeta-O-Bn, enzyme form FTA. 38.7% of the activity with 2-O-MeGalbeta(1,3)GlcNAcbeta-O-Bn, enzyme form FTB); GDP-L-fucose + Galalpha(1,3)Galbeta(1,3)GlcNAcbeta-O-Naph -> GDP + Galalpha(1,3)Galbeta(1,3)(Fucalpha(1,4))GlcNAcbeta-O-Naph (42.6 of the activity with 2-O-MeGalbeta(1,3)GlcNAcbeta-O-Bn, enzyme form FTA. 46.0% of the activity with 2-O-MeGalbeta(1,3)GlcNAcbeta-O-Bn, enzyme form FTB); GDP-L-fucose + Galbeta(1,3)(6-O-sulfo)GlcNAcbeta(1,3)Galbeta-O-Al -> GDP + ? (15.5% of the activity with 2-O-MeGalbeta(1,3)GlcNAcbeta-O-Bn, enzyme form FTA. 19.4% of the activity with 2-O-MeGalbeta(1,3)GlcNAcbeta-O-Bn, enzyme form FTB); GDP-L-fucose + Galbeta(1,3)GlcNAc -> GDP + Galbeta(1,3)(Fucalpha(1,4))GlcNAc (45.0% of the activity with 2-O-MeGalbeta(1,3)GlcNAcbeta-O-Bn, enzyme form FTA. 51% of the activity with 2-O-MeGalbeta(1,3)GlcNAcbeta-O-Bn, enzyme form FTB); GDP-L-fucose + Galbeta(1,3)GlcNAcbeta-O-Bn -> GDP + Galbeta(1,3)(Fucalpha(1,4))GlcNAcbeta-O-Bn (79.1% of the activity with 2-O-MeGalbeta(1,3)GlcNAcbeta-O-Bn, enzyme form FTA. 83.8% of the activity with 2-O-MeGalbeta(1,3)GlcNAcbeta-O-Bn, enzyme form FTB); GDP-L-fucose + Galbeta(1,4)GlcNAc -> GDP + Galbeta(1,4)(Fucalpha(1,3))GlcNAc (3.9% of the activity with 2-O-MeGalbeta(1,3)GlcNAcbeta-O-Bn, enzyme form FTA. 3.5% of the activity with 2-O-MeGalbeta(1,3)GlcNAcbeta-O-Bn, enzyme form FTB); GDP-L-fucose + Galbeta(1,4)GlcNAcbeta(1,6)(3-O-MeGalbeta(1,3))GalNAcalpha-O-Bn -> GDP + Galbeta(1,4)(Fucalpha(1,3))GlcNAcbeta(1,6)(3-O-MeGalbeta(1,3))GalNAcalpha-O-Bn (2.3% of the activity with 2-O-MeGalbeta(1,3)GlcNAcbeta-O-Bn, enzyme form FTA. 1.9% of the activity with 2-O-MeGalbeta(1,3)GlcNAcbeta-O-Bn, enzyme form FTB); GDP-L-fucose + Galbeta(1,4)GlcNAcbeta(1,6)(3-O-sulfoGalbeta(1,3))-GalNAcalpha-O-Bn -> GDP + Galbeta(1,4)(Fucalpha(1,3))GlcNAcbeta(1,6)(3-O-sulfoGalbeta(1,3))-GalNAcalpha-O-Bn (1.6% of the activity with 2-O-MeGalbeta(1,3)GlcNAcbeta-O-Bn, enzyme form FTA. 1.6% of the activity with 2-O-MeGalbeta(1,3)GlcNAcbeta-O-Bn, enzyme form FTB); GDP-L-fucose + Galbeta(1,4)GlcNAcbeta(1,6)(Galbeta(1,3))GalNAcalpha-O-Bn -> GDP + Galbeta(1,4)(Fucalpha(1,3))GlcNAcbeta(1,6)(Galbeta(1,3))GalNAcalpha-O-Bn (2.3% of the activity with 2-O-MeGalbeta(1,3)GlcNAcbeta-O-Bn, enzyme form FTA. 1.6% of the activity with 2-O-MeGalbeta(1,3)GlcNAcbeta-O-Bn, enzyme form FTB)
Substrates and products: GDP-L-fucose + Galbeta(1,4)GlcNAcbeta-O-Bn -> GDP + Galbeta(1,4)(Fucalpha(1,3))GlcNAcbeta-O-Bn (3.1% of the activity with 2-O-MeGalbeta(1,3)GlcNAcbeta-O-Bn, enzyme form FTA. 2.5% of the activity with 2-O-MeGalbeta(1,3)GlcNAcbeta-O-Bn, enzyme form FTB); GDP-L-fucose + GalNAcbeta(1,3)(6-O-sulfo)GlcNAcbeta-O-Me -> GDP + ? (6.2 of the activity with 2-O-MeGalbeta(1,3)GlcNAcbeta-O-Bn, enzyme form FTA. 8.6% of the activity with 2-O-MeGalbeta(1,3)GlcNAcbeta-O-Bn, enzyme form FTB); GDP-L-fucose + NeuAcalpha(2,3)Galbeta(1,3)GlcNAcbeta-O-Bn -> GDP + NeuAcalpha(2,3)Galbeta(1,3)(Fucalpha(1,4))GlcNAcbeta-O-Bn (55.8% of the activity with 2-O-MeGalbeta(1,3)GlcNAcbeta-O-Bn, enzyme form FTA. 64.4% of the activity with 2-O-MeGalbeta(1,3)GlcNAcbeta-O-Bn, enzyme form FTB); GDP-L-fucose + NeuAcalpha(2,3)Galbeta(1,4)GlcNAcbeta(1,6)(Galbeta(1,3))GalNAcalpha-OMe -> GDP + NeuAcalpha(2,3)Galbeta(1,4)(Fucalpha(1,3))GlcNAcbeta(1,6)(Galbeta(1,3))GalNAcalpha-OMe (24.2% of the activity with 2-O-MeGalbeta(1,3)GlcNAcbeta-O-Bn, enzyme form FTA. 12.9% of the activity with 2-O-MeGalbeta(1,3)GlcNAcbeta-O-Bn, enzyme form FTB); GDP-L-fucose + NeuAcalpha(2,3)Galbeta(1,4)GlcNAcbeta-O-Bn -> GDP + NeuAcalpha(2,3)Galbeta(1,4)(Fucalpha(1,3))GlcNAcbeta-O-Bn (6.2% of the activity with 2-O-MeGalbeta(1,3)GlcNAcbeta-O-Bn, enzyme form FTA. 7.6% of the activity with 2-O-MeGalbeta(1,3)GlcNAcbeta-O-Bn, enzyme form FTB); high substrate affinity for clustered units of 3-sialyl Galbeta(1,3)GlcNAcbeta in asparagine linked carbohydrate as well as for mucin core 2 structure containing 3-sialyl Galbeta1,4GlcNAcbeta-unit, in addition of alpha(1,2)-L-fucosylating activity
Inhibitors (-): NEM
Ki: 0.25 mM for NEM (enzyme form FTA and FTB)
KM: 0.045 mM for ancrod (enzyme form FTB); 0.047 mM for 3-O-sulfoGalbeta(1,3)GlcNAcbeta-O-Al (enzyme form FTB); 0.1 mM for 3-O-sulfoGalbeta(1,3)GlcNAcbeta-O-Al (enzyme form FTA); 0.16 mM for 2-O-MeGalbeta(1,3)GlcNAcbeta-O-Bn (enzyme form FTB); 0.167 mM for asialo ancrod (enzyme form FTB); 0.4 mM for 2-O-MeGalbeta(1,3)GlcNAcbeta-O-Bn (enzyme form FTA); 0.63 mM for fetuin triantennary asialoglycopeptide (enzyme form FTB); 0.67 mM for NeuAcalpha(2,3)Galbeta(1,3)GlcNAcbeta-O-Bn (enzyme form FTB); 0.77 mM for NeuAcalpha(2,3)Galbeta(1,4)GlcNAcbeta(1,6)(Galbeta(1,3))GalNAcalpha-OMe (enzyme form FTB); 1.43 mM for fetuin triantennary glycopeptide (enzyme form FTB); 1.52 mM for Fucalpha(1,2)Galbeta(1,4)Glc (enzyme form FTB); 2.5 mM for NeuAcalpha(2,3)Galbeta(1,3)GlcNAcbeta-O-Bn (enzyme form FTA); 3.3 mM for NeuAcalpha(2,3)Galbeta(1,4)GlcNAcbeta(1,6)(Galbeta(1,3))GalNAcalpha-OMe (enzyme form FTB)
Specific activity: 0.061 µmol/min/mg
Source tissue: lung cancer cell
Purification: two molecular forms: FTA and FTB